C1b-C2b:*-*:C1z+C6a-C2c+C6a; C1z-C2c:O7x-*:C1a+C1b+C2x-C1a+C2b+C2b; O7x-O6a:C1z-*:C7x-C6a
KEGG reaction class RC01321 (atom-type changes at the reaction centre, the different atoms and the matched atoms)

Substrate-product pairs
  3-Methyl-cis,cis-hexadienedioate / 4-Methylmuconolactone

Reactions
  4-Methylmuconolactone <=> 3-Methyl-cis,cis-hexadienedioate (R05300)

Pathways
  Toluene degradation (rn00623)
  Microbial metabolism in diverse environments (rn01120)

Orthologs
  muconate cycloisomerase [EC:5.5.1.1] (K01856)
